Effect of curcumin mediated by PPARa in mouse liver
Curcumin promotes AApoAII amyloidosis and peroxisome proliferation in mice by activating the PPARα signaling pathway. Jian Dai, et al. eLife. 2021;10:e63538. PMC7880682, F6

Curcumin regulates gene expression via PPARa activation and exhibits biological activities involved in amyloidosis, peroxisome proliferation, lipid metabolism, and hepatocyte hypertrophy.

Possible Homo sapiens genes, matched automatically to the figure's text: PPARA, C6, ACAA1
